UMP biosynthesis via de novo pathway in Acidovorax ebreus (strain TPSY) (Diaphorobacter sp. (strain TPSY))

Class: Pyrimidine metabolism

Sub-pathway: (S)-dihydroorotate from bicarbonate
Step 2 of 3: Aspartate carbamoyltransferase catalytic subunit, gene pyrB (Dtpsy_2893), UniProt B9MF57, EC 2.1.3.2
  carbamoyl phosphate + L-aspartate = N-carbamoyl-L-aspartate + phosphate + H(+) [RHEA:20013]
  Function: Catalyzes the condensation of carbamoyl phosphate and aspartate to form carbamoyl aspartate and inorganic phosphate, the committed step in the de novo pyrimidine nucleotide biosynthesis pathway.
  Evidence for the pathway: by sequence model

Sub-pathway: orotate from (S)-dihydroorotate (quinone route)
Step 1 of 1: Dihydroorotate dehydrogenase (quinone), gene pyrD (Dtpsy_1650), UniProt B9MIU2, EC 1.3.5.2
  (S)-dihydroorotate + a quinone = orotate + a quinol [RHEA:30187]
  Cofactors: FMN
  Location: Cell membrane; Peripheral membrane protein
  Evidence for the pathway: by sequence model
